nevadensin biosynthesis

Organisms with evidence: Ocimum basilicum
Source: PlantCyc 17.0

Reaction steps:
1. salvigenin + dioxygen + a reduced ferredoxin [iron-sulfur] cluster + H+ => 8-hydroxy-salvigenin + H2O + an oxidized ferredoxin [iron-sulfur] cluster (EC 1.14.15; RXN-14657)
   no enzyme is linked to this step in the database
2. 8-hydroxy-salvigenin + 2-oxoglutarate + dioxygen => pilosin + formaldehyde + succinate + CO2 (EC 1.14.11; RXN-14656)
   enzyme: 8-hydroxy-salvigenin 7-O-demethylase [Ocimum basilicum], gene not recorded. Note: 7-O-demethylase activity in crude trichome protein extracts from Ocimum basilicum has been detected using gardenin B as a substrate. This activity is seen in the presence of 2-oxoglutarate but not NADPH suggesting that the demethylase enzyme is an oxoglutarate-dependent dioxygenase (ODD) and not a cytochrome P450 enzyme [PMID 23184958].
3. S-adenosyl-L-methionine + pilosin => H+ + S-adenosyl-L-homocysteine + nevadensin (EC 2.1.1; RXN-14635)
   enzyme: pilosin 8-O-methyltransferase [Ocimum basilicum], encoded by PFOMT-1; evidence: PMID 23747095. Note: PFOMT-1 is a promiscuous class 2 O-methyltransferase enzyme that can act on numerous flavonoids in vitro. Its transcript accumulates to high levels in trichomes of basil so it may participate in the biosynthesis of hydroxy- and methoxy-flavones, such as nevadensin found in these specialized cells. However, the activity of PFOMT-1 against pilosin, the putative nevadensin precursor cannot be verified experimentally because this compound is not commercially available. PFOMT-1 was originally tested against luteolin (100% activity), a potentially naturally occuring substrate, and it did show 3'-O-methyltransferase activity against this substrate as well as others, including luteolin 7-O-glucoside (57.3% activity), and quercetin (10.1% activity). Subsequent analyses demonstrated that it can also act on a 6-OH group (e.g. scutellarein (65.9% activity)) or a 5-OH group (e.g. ladanein (10.5% activity)). It can also methylate phenylpropanoids, such as caffeate (78.0% activity). But, it showed its highest activity with 7,8,4'-trihydroxyflavone (222.2% activity) and it methylated its 8-OH group. These analyses suggest that pilosin could be a substrate for this enzyme in trichomes where PFOMT-1 could produce nevadensin. Cirsiliol is another potential biologically relevant substrate, however, this seems less likely given the lower activity of PFOMT-1 (64.5% activity) with this compound.
   enzyme: pilosin 8-O-methyltransferase [Ocimum basilicum], encoded by F8OMT-1; evidence: PMID 23747095. Note: F8OMT-1 is a class 1 O-methyltransferase enzyme that can act on several 8-OH flavonoids in vitro, and it shows the highest level of activity against 7,8,4'-trihydroxyflavone. Its transcript accumulates to high levels in trichomes of basil so it may participate in the biosynthesis of hydroxy- and methoxy-flavones, such as nevadensin and gardenin B, found in these specialized cells. However, the activity of F8OMT-1 against pilosin and 8-hydroxy-salvigenin, the putative precursors, cannot be verified experimentally because they are not commercially available. F8OMT-1 activity is inhibited by gardenin B suggesting it might preferentially catalyze the biosynthesis of nevadensin using 8-hydroxy-salvigenin as a substrate.
4. S-adenosyl-L-methionine + 8-hydroxy-salvigenin => H+ + S-adenosyl-L-homocysteine + gardenin B (EC 2.1.1; RXN-14639)
   enzyme: 8-hydroxy-salvigenin 8-O-methyltransferase [Ocimum basilicum], encoded by F8OMT-1; evidence: PMID 23747095. Note: F8OMT-1 is a class 1 O-methyltransferase enzyme that can act on several 8-OH flavonoids in vitro, and it shows the highest level of activity against 7,8,4'-trihydroxyflavone. Its transcript accumulates to high levels in trichomes of basil so it may participate in the biosynthesis of hydroxy- and methoxy-flavones, such as nevadensin and gardenin B, found in these specialized cells. However, the activity of F8OMT-1 against pilosin and 8-hydroxy-salvigenin, the putative precursors, cannot be verified experimentally because they are not commercially available. F8OMT-1 activity is inhibited by gardenin B suggesting it might preferentially catalyze the biosynthesis of nevadensin using 8-hydroxy-salvigenin as a substrate.
   follows step 1
5. gardenin B + 2-oxoglutarate + dioxygen => nevadensin + formaldehyde + succinate + CO2 (EC 1.14.11; RXN-14655)
   enzyme: gardenin B 7-O-demethylase [Ocimum basilicum], gene not recorded. Note: 7-O-demethylase activity in crude trichome protein extracts from Ocimum basilicum has been detected using gardenin B as a substrate. This activity is seen in the presence of 2-oxoglutarate but not NADPH suggesting that the demethylase enzyme is an oxoglutarate-dependent dioxygenase (ODD) and not a cytochrome P450 enzyme [PMID 23184958].

Genes (2): PFOMT-1, F8OMT-1

Identifier: PWY-7298
Pathway class: Flavone Biosynthesis
Linked pathways: salvigenin -> salvigenin biosynthesis
Expected taxonomic range: Viridiplantae
References: PMID 23184958, 23747095, 21880658, 21732240

Summary:
General Background Nevadensin is a lipophilic methylated flavonoid found in sweet basil (Ocimum basilicum). Flavonoids are found throughout the plant kingdom where they play diverse and important physiological roles [PMID 21880658]. Many of these structurally diverse compounds also have an impact on human health and the enzymes involved in their production are attractive candidates for metabolic engineering [PMID 21732240]. To date, the end product of this pathway, nevadensin, has only been reported in a small number of Gunneridae species, such as in the Limnophila and Ocimum genuses [PMID 11281133], but, it may be found in additional plant species in the future. Regiospecific O-methylations as well as the hydroxylations at positions 6 and 8 of the A ring of nevadensin are distinctive features of this compound and several related compounds that may contribute to their lipophilicity. Given the phylogenetic dispersion of these compounds efforts are underway to determine if they are synthesized in the same manner in diverse species [PMID 23184958]. About This Pathway Flavone metabolism in basil appears to occur in complex manner. While apigenin appears to be a general precursor of this pathway multiple routes with varying orders of hydroxylation and methylation seem to be involved in the production of salvigenin and ultimately nevadensin. Intestingly, there is evidence that O-demethylation at the 7 position on the A ring of gardenin B might be part of the nevadensin biosynthesis pathway, especially in some varieties of basil. This type of catalytic activity has not been frequently observed in plant secondary metabolism, but the few known O-demethylases belong to either the cytochrome P450 or dioxygenase families of proteins. Although the specific O-demethylase involved in the production of nevadensin has not been identified to date, assays with inhibitors suggest that it is a 2-oxoglutarate-dependent dioxygenase [PMID 23184958].
